A-83-01
Mus musculus, Comparative Toxicogenomics Database, MeSH C507011

A-83-01 results in increased expression of mRNA:
- Actn2, Myh6, Ryr2, Tnnt2 (PMID 31023824)

A-83-01 results in decreased expression of mRNA:
- Col1a1, Col1a2 (PMID 31023824)

Interactions in context:
- [IGF1 protein co-treated with MM-589 co-treated with A-83-01 co-treated with PTC-209] results in increased expression of ACTA1 mRNA (PMID 31023824)
- [IGF1 protein co-treated with MM-589 co-treated with A-83-01 co-treated with PTC-209] results in increased expression of ACTN2 mRNA (PMID 31023824)
- [IGF1 protein co-treated with MM-589 co-treated with A-83-01 co-treated with PTC-209] results in increased expression of ACTN2 protein (PMID 31023824)
- [IGF1 protein co-treated with MM-589 co-treated with A-83-01] results in increased expression of ACTN2 mRNA (PMID 31023824)
- [IGF1 protein co-treated with PTC-209 co-treated with A-83-01] results in increased expression of ACTN2 mRNA (PMID 31023824)
- [PTC-209 co-treated with A-83-01 co-treated with MM-589] results in increased expression of ACTN2 mRNA (PMID 31023824)
- [IGF1 protein co-treated with MM-589 co-treated with A-83-01 co-treated with PTC-209] results in decreased expression of ADGRE1 mRNA (PMID 31023824)
- [IGF1 protein co-treated with MM-589 co-treated with A-83-01 co-treated with PTC-209] results in decreased expression of ALOX5AP mRNA (PMID 31023824)
- [IGF1 protein co-treated with MM-589 co-treated with A-83-01 co-treated with PTC-209] results in decreased expression of APBB2 mRNA (PMID 31023824)
- [IGF1 protein co-treated with MM-589 co-treated with A-83-01 co-treated with PTC-209] results in decreased expression of APLP1 mRNA (PMID 31023824)
- [IGF1 protein co-treated with MM-589 co-treated with A-83-01 co-treated with PTC-209] results in decreased expression of APOBEC1 mRNA (PMID 31023824)
- [IGF1 protein co-treated with MM-589 co-treated with A-83-01 co-treated with PTC-209] results in increased expression of ATF3 mRNA (PMID 31023824)
- [IGF1 protein co-treated with MM-589 co-treated with A-83-01 co-treated with PTC-209] results in decreased expression of BMP4 mRNA (PMID 31023824)
- [IGF1 protein co-treated with MM-589 co-treated with A-83-01 co-treated with PTC-209] results in decreased expression of C1QA mRNA (PMID 31023824)
- [IGF1 protein co-treated with MM-589 co-treated with A-83-01 co-treated with PTC-209] results in decreased expression of C1QB mRNA (PMID 31023824)
- [IGF1 protein co-treated with MM-589 co-treated with A-83-01 co-treated with PTC-209] results in decreased expression of C1QC mRNA (PMID 31023824)
- [IGF1 protein co-treated with MM-589 co-treated with A-83-01 co-treated with PTC-209] results in decreased expression of C5AR1 mRNA (PMID 31023824)
- [IGF1 protein co-treated with MM-589 co-treated with A-83-01 co-treated with PTC-209] results in increased expression of CACNA1A mRNA (PMID 31023824)
- [IGF1 protein co-treated with MM-589 co-treated with A-83-01 co-treated with PTC-209] results in increased expression of CAP2 mRNA (PMID 31023824)
- [IGF1 protein co-treated with MM-589 co-treated with A-83-01 co-treated with PTC-209] results in increased expression of CASQ2 mRNA (PMID 31023824)
- [IGF1 protein co-treated with MM-589 co-treated with A-83-01 co-treated with PTC-209] results in decreased expression of CCDC80 mRNA (PMID 31023824)
- [IGF1 protein co-treated with MM-589 co-treated with A-83-01 co-treated with PTC-209] results in decreased expression of CCL17 mRNA (PMID 31023824)
- [IGF1 protein co-treated with MM-589 co-treated with A-83-01 co-treated with PTC-209] results in decreased expression of CCL2 mRNA (PMID 31023824)
- [IGF1 protein co-treated with MM-589 co-treated with A-83-01 co-treated with PTC-209] results in decreased expression of CCL3 mRNA (PMID 31023824)
- [IGF1 protein co-treated with MM-589 co-treated with A-83-01 co-treated with PTC-209] results in decreased expression of CCL6 mRNA (PMID 31023824)
- [IGF1 protein co-treated with MM-589 co-treated with A-83-01 co-treated with PTC-209] results in decreased expression of CCL9 mRNA (PMID 31023824)
- [IGF1 protein co-treated with MM-589 co-treated with A-83-01 co-treated with PTC-209] results in decreased expression of CCN2 mRNA (PMID 31023824)
- [IGF1 protein co-treated with MM-589 co-treated with A-83-01 co-treated with PTC-209] results in decreased expression of CCR1 mRNA (PMID 31023824)
- [IGF1 protein co-treated with MM-589 co-treated with A-83-01 co-treated with PTC-209] results in decreased expression of CCR5 mRNA (PMID 31023824)
- [IGF1 protein co-treated with MM-589 co-treated with A-83-01 co-treated with PTC-209] results in decreased expression of CD200 mRNA (PMID 31023824)
- [IGF1 protein co-treated with MM-589 co-treated with A-83-01 co-treated with PTC-209] results in increased expression of CGNL1 mRNA (PMID 31023824)
- [IGF1 protein co-treated with MM-589 co-treated with A-83-01 co-treated with PTC-209] results in decreased expression of CLEC4N mRNA (PMID 31023824)
- [IGF1 protein co-treated with MM-589 co-treated with A-83-01 co-treated with PTC-209] results in increased expression of CLIC5 mRNA (PMID 31023824)
- [IGF1 protein co-treated with MM-589 co-treated with A-83-01 co-treated with PTC-209] results in increased expression of COBL mRNA (PMID 31023824)
- [IGF1 protein co-treated with MM-589 co-treated with A-83-01 co-treated with PTC-209] results in decreased expression of COL10A1 mRNA (PMID 31023824)
- [IGF1 protein co-treated with MM-589 co-treated with A-83-01 co-treated with PTC-209] results in decreased expression of COL11A1 mRNA (PMID 31023824)
- [IGF1 protein co-treated with MM-589 co-treated with A-83-01 co-treated with PTC-209] results in decreased expression of COL15A1 mRNA (PMID 31023824)
- [IGF1 protein co-treated with MM-589 co-treated with A-83-01 co-treated with PTC-209] results in decreased expression of COL16A1 mRNA (PMID 31023824)
- [IGF1 protein co-treated with MM-589 co-treated with A-83-01 co-treated with PTC-209] results in decreased expression of COL1A1 mRNA (PMID 31023824)
- [IGF1 protein co-treated with MM-589 co-treated with A-83-01] results in decreased expression of COL1A1 mRNA (PMID 31023824)
- [IGF1 protein co-treated with PTC-209 co-treated with A-83-01] results in decreased expression of COL1A1 mRNA (PMID 31023824)
- [PTC-209 co-treated with A-83-01 co-treated with MM-589] results in decreased expression of COL1A1 mRNA (PMID 31023824)
- [IGF1 protein co-treated with MM-589 co-treated with A-83-01 co-treated with PTC-209] results in decreased expression of COL1A2 mRNA (PMID 31023824)
- [IGF1 protein co-treated with MM-589 co-treated with A-83-01] results in decreased expression of COL1A2 mRNA (PMID 31023824)
- [IGF1 protein co-treated with PTC-209 co-treated with A-83-01] results in decreased expression of COL1A2 mRNA (PMID 31023824)
- [PTC-209 co-treated with A-83-01 co-treated with MM-589] results in decreased expression of COL1A2 mRNA (PMID 31023824)
- [IGF1 protein co-treated with MM-589 co-treated with A-83-01 co-treated with PTC-209] results in decreased expression of COL2A1 mRNA (PMID 31023824)
- [IGF1 protein co-treated with MM-589 co-treated with A-83-01 co-treated with PTC-209] results in decreased expression of COL3A1 mRNA (PMID 31023824)
- [IGF1 protein co-treated with MM-589 co-treated with A-83-01 co-treated with PTC-209] results in decreased expression of COL5A1 mRNA (PMID 31023824)
- [IGF1 protein co-treated with MM-589 co-treated with A-83-01 co-treated with PTC-209] results in decreased expression of COL5A2 mRNA (PMID 31023824)
- [IGF1 protein co-treated with MM-589 co-treated with A-83-01 co-treated with PTC-209] results in decreased expression of COL6A1 mRNA (PMID 31023824)
- [IGF1 protein co-treated with MM-589 co-treated with A-83-01 co-treated with PTC-209] results in decreased expression of COMP mRNA (PMID 31023824)
- [IGF1 protein co-treated with MM-589 co-treated with A-83-01 co-treated with PTC-209] results in decreased expression of CORO1A mRNA (PMID 31023824)
- [IGF1 protein co-treated with MM-589 co-treated with A-83-01 co-treated with PTC-209] results in increased expression of CRYAB mRNA (PMID 31023824)
- [IGF1 protein co-treated with MM-589 co-treated with A-83-01 co-treated with PTC-209] results in decreased expression of CTLA2A mRNA (PMID 31023824)
- [IGF1 protein co-treated with MM-589 co-treated with A-83-01 co-treated with PTC-209] results in decreased expression of CTSS mRNA (PMID 31023824)
- [IGF1 protein co-treated with MM-589 co-treated with A-83-01 co-treated with PTC-209] results in decreased expression of ELN mRNA (PMID 31023824)
- [IGF1 protein co-treated with MM-589 co-treated with A-83-01 co-treated with PTC-209] results in decreased expression of FBLN1 mRNA (PMID 31023824)
- [IGF1 protein co-treated with MM-589 co-treated with A-83-01 co-treated with PTC-209] results in decreased expression of FBLN2 mRNA (PMID 31023824)
- [IGF1 protein co-treated with MM-589 co-treated with A-83-01 co-treated with PTC-209] results in decreased expression of FBLN5 mRNA (PMID 31023824)
- [IGF1 protein co-treated with MM-589 co-treated with A-83-01 co-treated with PTC-209] results in decreased expression of FCER1G mRNA (PMID 31023824)
- [IGF1 protein co-treated with MM-589 co-treated with A-83-01 co-treated with PTC-209] results in decreased expression of FCGR3 mRNA (PMID 31023824)
- [IGF1 protein co-treated with MM-589 co-treated with A-83-01 co-treated with PTC-209] results in increased expression of FGF23 mRNA (PMID 31023824)
- [IGF1 protein co-treated with MM-589 co-treated with A-83-01 co-treated with PTC-209] results in increased expression of FHOD3 mRNA (PMID 31023824)
- [IGF1 protein co-treated with MM-589 co-treated with A-83-01 co-treated with PTC-209] results in decreased expression of GPI1 mRNA (PMID 31023824)
- [IGF1 protein co-treated with MM-589 co-treated with A-83-01 co-treated with PTC-209] results in increased expression of HOPX mRNA (PMID 31023824)
- [IGF1 protein co-treated with MM-589 co-treated with A-83-01 co-treated with PTC-209] results in decreased expression of IGF1 mRNA (PMID 31023824, 31023824)
- [IGF1 protein co-treated with MM-589 co-treated with A-83-01 co-treated with PTC-209] results in decreased expression of IGFBP2 mRNA (PMID 31023824)
- [IGF1 protein co-treated with MM-589 co-treated with A-83-01 co-treated with PTC-209] results in decreased expression of IL1RN mRNA (PMID 31023824)
- [IGF1 protein co-treated with MM-589 co-treated with A-83-01 co-treated with PTC-209] results in decreased expression of IL4RA mRNA (PMID 31023824)
- [IGF1 protein co-treated with MM-589 co-treated with A-83-01 co-treated with PTC-209] results in decreased expression of IL6 mRNA (PMID 31023824)
- [IGF1 protein co-treated with MM-589 co-treated with A-83-01 co-treated with PTC-209] results in decreased expression of LCP1 mRNA (PMID 31023824)
- [IGF1 protein co-treated with MM-589 co-treated with A-83-01 co-treated with PTC-209] results in decreased expression of LOXL2 mRNA (PMID 31023824)
- [IGF1 protein co-treated with MM-589 co-treated with A-83-01 co-treated with PTC-209] results in decreased expression of LOXL3 mRNA (PMID 31023824)
- [IGF1 protein co-treated with MM-589 co-treated with A-83-01 co-treated with PTC-209] results in decreased expression of LOX mRNA (PMID 31023824)
- [IGF1 protein co-treated with MM-589 co-treated with A-83-01 co-treated with PTC-209] results in decreased expression of LTBP1 mRNA (PMID 31023824)
- [IGF1 protein co-treated with MM-589 co-treated with A-83-01 co-treated with PTC-209] results in decreased expression of MFAP2 mRNA (PMID 31023824)
- [IGF1 protein co-treated with MM-589 co-treated with A-83-01 co-treated with PTC-209] results in decreased expression of MFAP4 mRNA (PMID 31023824)
- [IGF1 protein co-treated with MM-589 co-treated with A-83-01 co-treated with PTC-209] results in decreased expression of MMP16 mRNA (PMID 31023824)
- [IGF1 protein co-treated with MM-589 co-treated with A-83-01 co-treated with PTC-209] results in decreased expression of MMP2 mRNA (PMID 31023824)
- [IGF1 protein co-treated with MM-589 co-treated with A-83-01 co-treated with PTC-209] results in decreased expression of MMP9 mRNA (PMID 31023824)
- [IGF1 protein co-treated with MM-589 co-treated with A-83-01 co-treated with PTC-209] results in decreased expression of MRC1 mRNA (PMID 31023824)
- [IGF1 protein co-treated with MM-589 co-treated with A-83-01 co-treated with PTC-209] results in decreased expression of NCF1 mRNA (PMID 31023824)
- [IGF1 protein co-treated with MM-589 co-treated with A-83-01 co-treated with PTC-209] results in decreased expression of OLFML2B mRNA (PMID 31023824)
- [IGF1 protein co-treated with MM-589 co-treated with A-83-01 co-treated with PTC-209] results in decreased expression of PDGFRA mRNA (PMID 31023824)
- [IGF1 protein co-treated with MM-589 co-treated with A-83-01 co-treated with PTC-209] results in decreased expression of PF4 mRNA (PMID 31023824)
- [IGF1 protein co-treated with MM-589 co-treated with A-83-01 co-treated with PTC-209] results in decreased expression of PLA2G7 mRNA (PMID 31023824)
- [IGF1 protein co-treated with MM-589 co-treated with A-83-01 co-treated with PTC-209] results in decreased expression of PLOD2 mRNA (PMID 31023824)
- [IGF1 protein co-treated with MM-589 co-treated with A-83-01 co-treated with PTC-209] results in decreased expression of POSTN mRNA (PMID 31023824)
- [IGF1 protein co-treated with MM-589 co-treated with A-83-01 co-treated with PTC-209] results in decreased expression of PTGS2 mRNA (PMID 31023824)
- [IGF1 protein co-treated with MM-589 co-treated with A-83-01 co-treated with PTC-209] results in decreased expression of RTP4 mRNA (PMID 31023824)
- [IGF1 protein co-treated with MM-589 co-treated with A-83-01 co-treated with PTC-209] results in decreased expression of SCX mRNA (PMID 31023824)
- [IGF1 protein co-treated with MM-589 co-treated with A-83-01 co-treated with PTC-209] results in decreased expression of SDC1 mRNA (PMID 31023824)
- [IGF1 protein co-treated with MM-589 co-treated with A-83-01 co-treated with PTC-209] results in decreased expression of SERPINE1 mRNA (PMID 31023824)
- [IGF1 protein co-treated with MM-589 co-treated with A-83-01 co-treated with PTC-209] results in decreased expression of SSC5D mRNA (PMID 31023824)
- [IGF1 protein co-treated with MM-589 co-treated with A-83-01 co-treated with PTC-209] results in decreased expression of SULF1 mRNA (PMID 31023824)
- [IGF1 protein co-treated with MM-589 co-treated with A-83-01 co-treated with PTC-209] results in decreased expression of TNF mRNA (PMID 31023824)
- [IGF1 protein co-treated with MM-589 co-treated with A-83-01 co-treated with PTC-209] results in decreased expression of TNFRSF11B mRNA (PMID 31023824)
- [IGF1 protein co-treated with MM-589 co-treated with A-83-01 co-treated with PTC-209] results in decreased expression of TREM2 mRNA (PMID 31023824)
- [IGF1 protein co-treated with MM-589 co-treated with A-83-01 co-treated with PTC-209] results in decreased expression of TYROBP mRNA (PMID 31023824)
- [IGF1 protein co-treated with MM-589 co-treated with A-83-01 co-treated with PTC-209] results in decreased expression of UNC93B1 mRNA (PMID 31023824)
- [IGF1 protein co-treated with MM-589 co-treated with A-83-01 co-treated with PTC-209] results in increased expression of IGFBP5 mRNA (PMID 31023824)
- [IGF1 protein co-treated with MM-589 co-treated with A-83-01 co-treated with PTC-209] results in increased expression of KCNC4 mRNA (PMID 31023824)
- [IGF1 protein co-treated with MM-589 co-treated with A-83-01 co-treated with PTC-209] results in increased expression of KCNJ5 mRNA (PMID 31023824)
- [IGF1 protein co-treated with MM-589 co-treated with A-83-01 co-treated with PTC-209] results in increased expression of MYH4 mRNA (PMID 31023824)
- [IGF1 protein co-treated with MM-589 co-treated with A-83-01 co-treated with PTC-209] results in increased expression of MYH6 mRNA (PMID 31023824)
- [IGF1 protein co-treated with MM-589 co-treated with A-83-01 co-treated with PTC-209] results in increased expression of MYH7 mRNA (PMID 31023824)
- [IGF1 protein co-treated with MM-589 co-treated with A-83-01 co-treated with PTC-209] results in increased expression of MYH8 mRNA (PMID 31023824)
- [IGF1 protein co-treated with MM-589 co-treated with A-83-01 co-treated with PTC-209] results in increased expression of MYL1 mRNA (PMID 31023824)
- [IGF1 protein co-treated with MM-589 co-treated with A-83-01 co-treated with PTC-209] results in increased expression of NPPB mRNA (PMID 31023824)
- [IGF1 protein co-treated with MM-589 co-treated with A-83-01 co-treated with PTC-209] results in increased expression of PGAM2 mRNA (PMID 31023824)
- [IGF1 protein co-treated with MM-589 co-treated with A-83-01 co-treated with PTC-209] results in increased expression of PKP2 mRNA (PMID 31023824)
- [IGF1 protein co-treated with MM-589 co-treated with A-83-01 co-treated with PTC-209] results in increased expression of RAB3B mRNA (PMID 31023824)
- [IGF1 protein co-treated with MM-589 co-treated with A-83-01 co-treated with PTC-209] results in increased expression of RND1 mRNA (PMID 31023824)
- [IGF1 protein co-treated with MM-589 co-treated with A-83-01 co-treated with PTC-209] results in increased expression of RYR2 mRNA (PMID 31023824)
- [IGF1 protein co-treated with MM-589 co-treated with A-83-01 co-treated with PTC-209] results in increased expression of SMPX mRNA (PMID 31023824)
- [IGF1 protein co-treated with MM-589 co-treated with A-83-01 co-treated with PTC-209] results in increased expression of SNTA1 mRNA (PMID 31023824)
- [IGF1 protein co-treated with MM-589 co-treated with A-83-01 co-treated with PTC-209] results in increased expression of SORT1 mRNA (PMID 31023824)
- [IGF1 protein co-treated with MM-589 co-treated with A-83-01 co-treated with PTC-209] results in increased expression of TCAP mRNA (PMID 31023824)
- [IGF1 protein co-treated with MM-589 co-treated with A-83-01 co-treated with PTC-209] results in increased expression of THY1 mRNA (PMID 31023824)
- [IGF1 protein co-treated with MM-589 co-treated with A-83-01 co-treated with PTC-209] results in increased expression of TNNC1 mRNA (PMID 31023824)
- [IGF1 protein co-treated with MM-589 co-treated with A-83-01 co-treated with PTC-209] results in increased expression of TNNI3 mRNA (PMID 31023824)
- [IGF1 protein co-treated with MM-589 co-treated with A-83-01 co-treated with PTC-209] results in increased expression of TNNT2 mRNA (PMID 31023824)
- [IGF1 protein co-treated with MM-589 co-treated with A-83-01 co-treated with PTC-209] results in increased expression of TNNT2 protein (PMID 31023824)
- [IGF1 protein co-treated with MM-589 co-treated with A-83-01 co-treated with PTC-209] results in increased expression of TRDN mRNA (PMID 31023824)
- [IGF1 protein co-treated with MM-589 co-treated with A-83-01 co-treated with PTC-209] results in increased expression of USP2 mRNA (PMID 31023824)
- [IGF1 protein co-treated with MM-589 co-treated with A-83-01 co-treated with PTC-209] results in increased expression of WNK4 mRNA (PMID 31023824)
- [IGF1 protein co-treated with MM-589 co-treated with A-83-01] results in increased expression of MYH6 mRNA (PMID 31023824)
- [IGF1 protein co-treated with MM-589 co-treated with A-83-01] results in increased expression of RYR2 mRNA (PMID 31023824)
- [IGF1 protein co-treated with MM-589 co-treated with A-83-01] results in increased expression of TNNT2 mRNA (PMID 31023824)
- [IGF1 protein co-treated with PTC-209 co-treated with A-83-01] results in increased expression of MYH6 mRNA (PMID 31023824)
- [IGF1 protein co-treated with PTC-209 co-treated with A-83-01] results in increased expression of RYR2 mRNA (PMID 31023824)
- [IGF1 protein co-treated with PTC-209 co-treated with A-83-01] results in increased expression of TNNT2 mRNA (PMID 31023824)
- [PTC-209 co-treated with A-83-01 co-treated with MM-589] results in increased expression of MYH6 mRNA (PMID 31023824)
- [PTC-209 co-treated with A-83-01 co-treated with MM-589] results in increased expression of RYR2 mRNA (PMID 31023824)
- [PTC-209 co-treated with A-83-01 co-treated with MM-589] results in increased expression of TNNT2 mRNA (PMID 31023824)

Effects on cell and tissue processes:
- [IGF1 protein co-treated with MM-589 co-treated with A-83-01 co-treated with PTC-209] inhibits the reaction [[CCL3 protein co-treated with CCL6 protein co-treated with CCL17 protein] results in increased negative regulation of cardiac muscle cell differentiation], in Heart, Fibroblasts, Cells, Cultured (PMID 31023824)
- [IGF1 protein co-treated with MM-589 co-treated with A-83-01 co-treated with PTC-209] results in increased positive regulation of calcium-mediated signaling, in Heart, Fibroblasts, Cells, Cultured (PMID 31023824)
- [IGF1 protein co-treated with MM-589 co-treated with A-83-01 co-treated with PTC-209] results in increased positive regulation of cardiac muscle cell contraction, in Heart, Fibroblasts, Cells, Cultured (PMID 31023824)
- A-83-01 results in increased positive regulation of cardiac muscle cell differentiation, in Embryo, Mammalian, Fibroblasts, Cells, Cultured (PMID 31023824)
- [IGF1 protein co-treated with A-83-01 co-treated with PTC-209] results in increased positive regulation of cardiac muscle cell differentiation, in Embryo, Mammalian, Fibroblasts, Cells, Cultured (PMID 31023824)
- [IGF1 protein co-treated with MM-589 co-treated with A-83-01 co-treated with PTC-209] results in increased positive regulation of cardiac muscle cell differentiation, in Embryo, Mammalian, Fibroblasts, Cells, Cultured (PMID 31023824)
- [IGF1 protein co-treated with MM-589 co-treated with A-83-01 co-treated with PTC-209] results in increased positive regulation of cardiac muscle cell differentiation, in Heart, Fibroblasts, Cells, Cultured (PMID 31023824)
- [IGF1 protein co-treated with MM-589 co-treated with A-83-01] results in increased positive regulation of cardiac muscle cell differentiation, in Embryo, Mammalian, Fibroblasts, Cells, Cultured (PMID 31023824)
- [MM-589 co-treated with A-83-01 co-treated with PTC-209] results in increased positive regulation of cardiac muscle cell differentiation, in Embryo, Mammalian, Fibroblasts, Cells, Cultured (PMID 31023824)
- [IGF1 protein co-treated with MM-589 co-treated with A-83-01 co-treated with PTC-209] results in increased positive regulation of sarcomere organization, in Embryo, Mammalian, Fibroblasts, Cells, Cultured (PMID 31023824)
